MNXR114480: acetyl-CoA:glycerone phosphate C-acetyltransferase

Reaction: acetyl-CoA + dihydroxyacetone phosphate = 3-hydroxy-2,4-dioxopentyl phosphate + CoA
Mass and charge balanced.
EC numbers: 2.3.1.245 (3-hydroxy-5-phosphooxypentane-2,4-dione thiolase)

The same reaction in each source database:
- KEGG R11182 (acetyl-CoA:glycerone phosphate C-acetyltransferase): Glycerone phosphate + Acetyl-CoA <=> 3-Hydroxy-5-phosphooxypentane-2,4-dione + CoA
- MetaCyc RXN-15943: glycerone phosphate + acetyl-CoA <= 3-hydroxy-2,4-dioxopentyl phosphate + coenzyme A
- Rhea 44736: dihydroxyacetone phosphate + acetyl-CoA = 3-hydroxy-2,4-dioxopentyl phosphate + CoA
- ModelSEED rxn46396: Acetyl-CoA + Glycerone-phosphate = CoA + 3-hydroxy-2,4-pentadione-5-phosphate
